MNXR180265: Selenocystathionine L-homocysteine-lyase (deaminating)

Reaction: pyruvate + NH4(+) + L-selenohomocysteine = Selenocystathionine + H2O
Not balanced or not checked.
Compounds:
- pyruvate (MNXM23; chebi:15361), C3H3O3, charge -1, SMILES CC(=O)C(=O)[O-]
- NH4(+) (MNXM729302; chebi:28938), H4N, charge 1, SMILES [H][N+]([H])([H])[H]
- L-selenohomocysteine (MNXM733066; chebi:84850), C4H9NO2Se, charge 0, SMILES [NH3+][C@@H](CC[SeH])C(=O)[O-]
- Selenocystathionine (MNXM681357; seedM:cpd29949)
- H2O (WATER; mnx:WATER), H2O, charge 0, SMILES [H]O[H]
EC numbers: 4.4.1.8 (Transferred entry: 4.4.1.13)

The same reaction in each source database:
- ModelSEED rxn33072 (Selenocystathionine L-homocysteine-lyase (deaminating); rxn852_p): H2O + Selenocystathionine = NH3 + Pyruvate + Selenohomocysteine
- ModelSEED rxn35485 (Selenocystathionine L-homocysteine-lyase (deaminating), cytosol; R_SELCYSTL; Selenocystathionine L-homocysteine-lyase (deaminating)): H2O + Selenocystathionine = NH3 + Pyruvate + H+ + Selenohomocysteine
- ModelSEED rxn35486 (Selenocystathionine L-homocysteine-lyase (deaminating), chloroplast; R_SELCYSTLh; Selenocystathionine L-homocysteine-lyase (deaminating)): H2O + Selenocystathionine = NH3 + Pyruvate + H+ + Selenohomocysteine
